Pathological biological network construction of high calorie diet combined with pneumonia
Effect of High Calorie Diet on Intestinal Flora in LPS-Induced Pneumonia Rats. Chen Bai, et al. Sci Rep. 2020;10:1701. PMC6997398, Figure 7

Pathological biological network construction of high calorie diet combined with pneumonia. (A) Protein interaction based on string analysis; (B) cluster based on mcode analysis (score = 6.75, enrichment is proportional to node shading); (C) Enrichment result of Intestinal immune network for IgA production pathway (red star is enrichment protein, degree of protein enrichment is inversely proportional to color shade); (D) Enrichment results of NOD-like receptor signaling pathway (red star is enrichment protein, degree of protein enrichment is inversely proportional to color shade).

Automatic matches of the figure's words to Homo sapiens gene names (unchecked): CBLB, CXCL12, PPARA, GHRL, PRL, CCL2, CRP, IL6, SREBF1, HMOX1, SIRT1, METRNL, PSAP, TRIO, ATD
